Organism: Danio rerio (Zebrafish) (Brachydanio rerio)

Member: S-adenosyl-L-methionine-dependent tRNA 4-demethylwyosine synthase TYW1, gene tyw1, UniProt Q08C92, EC 4.1.3.44
  N(1)-methylguanosine(37) in tRNA(Phe) + pyruvate + S-adenosyl-L-methionine => 4-demethylwyosine(37) in tRNA(Phe) + 5'-deoxyadenosine + L-methionine + CO2 + H2O [RHEA:36347]
  Cofactors: [4Fe-4S] cluster
  Function: Involved in the biosynthesis of wybutosine, a hyper modified guanosine with a tricyclic base located at position 37 of eukaryotic phenylalanine tRNA (tRNA(Phe)) that contributes to maintenance of the translational reading frame. Catalyzes the condensation of N-methylguanine with 2 carbon atoms from pyruvate to form the tricyclic 4-demethylwyosine, an intermediate in wybutosine biosynthesis.
Member: tRNA wybutosine-synthesizing protein 2 homolog, gene tyw2, UniProt Q0P466, EC 2.5.1.114
  4-demethylwyosine(37) in tRNA(Phe) + S-adenosyl-L-methionine = 4-demethyl-7-[(3S)-3-amino-3-carboxypropyl]wyosine(37) in tRNA(Phe) + S-methyl-5'-thioadenosine + H(+) [RHEA:36355]
  Function: S-adenosyl-L-methionine-dependent transferase that acts as a component of the wybutosine biosynthesis pathway. Wybutosine is a hyper modified guanosine with a tricyclic base found at the 3'-position adjacent to the anticodon of eukaryotic phenylalanine tRNA. Catalyzes the transfer of the alpha-amino-alpha-carboxypropyl (acp) group from S-adenosyl-L-methionine to the C-7 position of 4-demethylwyosine (imG-14) to produce wybutosine-86.
  Evidence for the pathway: by similarity
Member: tRNA wybutosine-synthesizing protein 3 homolog, gene tyw3, UniProt Q6DHJ1, EC 2.1.1.282
  4-demethyl-7-[(3S)-3-amino-3-carboxypropyl]wyosine(37) in tRNA(Phe) + S-adenosyl-L-methionine => 7-[(3S)-3-amino-3-carboxypropyl]wyosine(37) in tRNA(Phe) + S-adenosyl-L-homocysteine + H(+) [RHEA:36635]
Member: tRNA wybutosine-synthesizing protein 5, gene tyw5, UniProt Q08BV2, EC 1.14.11.42
  7-[(3S)-3-amino-3-carboxypropyl]wyosine(37) in tRNA(Phe) + 2-oxoglutarate + O2 => 7-(2-hydroxy-3-amino-3-carboxypropyl)wyosine(37) in tRNA(Phe) + succinate + CO2 [RHEA:37899]
  Cofactors: Fe(2+)
  Function: tRNA hydroxylase that acts as a component of the wybutosine biosynthesis pathway. Wybutosine is a hyper modified guanosine with a tricyclic base found at the 3'-position adjacent to the anticodon of eukaryotic phenylalanine tRNA. Catalyzes the hydroxylation of 7-(a-amino-a-carboxypropyl)wyosine (yW-72) into undermodified hydroxywybutosine (OHyW*). OHyW* being further transformed into hydroxywybutosine (OHyW) by LCMT2/TYW4. OHyW is a derivative of wybutosine found in higher eukaryotes.
  Evidence for the pathway: by similarity

Pathway: wybutosine-tRNA(Phe) biosynthesis (trna modification) in Danio rerio (Zebrafish) (Brachydanio rerio).
